OptFlux repository model iTO977: Branched chain amino acid metabolism (valine, leucine, and isoleucine)
Organism: Saccharomyces cerevisiae S288C
16 reactions and 9 genes.

1. Acetolactate synthase catalytic subunit, mitochondrial (ILV2_2), EC 2.2.1.6
   2 pyruvate_C3H4O3 → CO2_CO2 + 2-acetolactate_C5H8O4  (mitochondrion)
   Genes: ILV2 [YMR108W] and ILV6 [YCL009C]

2. Ketol-acid reductoisomerase, mitochondrial (ILV5_1), EC 1.1.1.86
   2-acetolactate_C5H8O4 + NADPH_C21H30N7O17P3 → NADP(+)_C21H28N7O17P3 + (R)-3-hydroxy-3-methyl-2-oxobutanoate_C5H8O4  (mitochondrion)
   Genes: ILV5 [YLR355C]

3. Dihydroxy-acid dehydratase, mitochondrial (ILV3_1), EC 4.2.1.9
   (R)-3-hydroxy-3-methyl-2-oxobutanoate_C5H8O4 → (R)-3-methyl-2-oxobutanoate_C5H8O3  (mitochondrion)
   Genes: ILV3 [YJR016C]

4. 2-isopropylmalate synthase (LEU4), EC 2.3.3.13
   (R)-3-methyl-2-oxobutanoate_C5H8O3 + acetyl-CoA_C23H38N7O17P3S → 2-isopropylmalate_C7H12O5 + coenzyme A_C21H36N7O16P3S  (mitochondrion)
   Genes: LEU4 [YNL104C]

5. Acetolactate synthase catalytic subunit, mitochondrial (ILV2_1), EC 2.2.1.6
   pyruvate_C3H4O3 + 2-oxobutanoate_C4H6O3 → CO2_CO2 + acetohydroxybutyrate_C6H10O4  (mitochondrion)
   Genes: ILV2 [YMR108W] and ILV6 [YCL009C]

6. Ketol-acid reductoisomerase, mitochondrial (ILV5_2), EC 1.1.1.86
   NADPH_C21H30N7O17P3 + acetohydroxybutyrate_C6H10O4 → (2R,3R)-2,3-dihydroxy-3-methylpentanoate_C6H12O4 + NADP(+)_C21H28N7O17P3  (mitochondrion)
   Genes: ILV5 [YLR355C]

7. Dihydroxy-acid dehydratase, mitochondrial (ILV3_3), EC 4.2.1.9
   (2R,3R)-2,3-dihydroxy-3-methylpentanoate_C6H12O4 → 3-methyl-2-oxopentanoate_C6H10O3  (mitochondrion)
   Genes: ILV3 [YJR016C]

8. Branched-chain-amino-acid aminotransferase, mitochondrial (BAT1_2), EC 2.6.1.42
   3-methyl-2-oxopentanoate_C6H10O3 + glutamate_C5H9NO4 ⇌ L-isoleucine_C6H13NO2 + 2-oxoglutarate_C5H6O5  (mitochondrion)
   Genes: BAT1 [YHR208W]

9. Branched-chain-amino-acid aminotransferase, mitochondrial (BAT1_1), EC 2.6.1.42
   4-methyl-2-oxopentanoate_C6H10O3 + glutamate_C5H9NO4 ⇌ 2-oxoglutarate_C5H6O5 + L-leucine_C6H13NO2  (mitochondrion)
   Genes: BAT1 [YHR208W]

10. 3-isopropylmalate dehydratase (LEU1_2), EC 4.2.1.33
   2-isopropylmaleate_C7H10O4 ⇌ 2-isopropylmalate_C7H12O5  (cytoplasm)
   Genes: LEU1 [YGL009C]

11. 3-isopropylmalate dehydratase (LEU1_1), EC 4.2.1.33
   3-isopropylmalate_C7H12O5 ⇌ 2-isopropylmalate_C7H12O5  (cytoplasm)
   Genes: LEU1 [YGL009C]

12. 3-isopropylmalate dehydrogenase (LEU2), EC 1.1.1.85
   NAD(+)_C21H27N7O14P2 + 2-isopropylmalate_C7H12O5 → NADH_C21H29N7O14P2 + CO2_CO2 + 4-methyl-2-oxopentanoate_C6H10O3  (cytoplasm)
   Genes: LEU2 [YCL018W]

13. Branched-chain-amino-acid aminotransferase, cytosolic (BAT2_3), EC 2.6.1.42
   L-glutamate_C5H9NO4 + 4-methyl-2-oxopentanoate_C6H10O3 ⇌ 2-oxoglutarate_C5H6O5 + L-leucine_C6H13NO2  (cytoplasm)
   Genes: BAT2 [YJR148W]

14. Branched-chain-amino-acid aminotransferase, cytosolic (BAT2_1), EC 2.6.1.42
   3-methyl-2-oxopentanoate_C6H10O3 + L-glutamate_C5H9NO4 ⇌ 2-oxoglutarate_C5H6O5 + L-isoleucine_C6H13NO2  (cytoplasm)
   Genes: BAT2 [YJR148W]

15. Branched-chain-amino-acid aminotransferase, cytosolic (BAT2_2), EC 2.6.1.42
   (R)-3-methyl-2-oxobutanoate_C5H8O3 + L-glutamate_C5H9NO4 ⇌ 2-oxoglutarate_C5H6O5 + L-valine_C5H11NO2  (cytoplasm)
   Genes: BAT2 [YJR148W]

16. Dihydroxy-acid dehydratase, mitochondrial (ILV3_2), EC 4.2.1.9
   (R)-2,3-dihydroxy-3-methylbutanoate_C5H10O4 → 3-methyl-2-oxobutanoate_C5H8O3  (mitochondrion)
   Genes: ILV3 [YJR016C]